A lipid-related gene of Danio rerio (LIPID MAPS Proteome Database).

GO function: cysteine-type endopeptidase activity (IEA); GPI-anchor transamidase activity (IEA)
GO process: attachment of GPI anchor to protein (IEA); detection of mechanical stimulus involved in sensory perception of touch (IMP); protein localization to cell surface (IMP)
GO component: GPI-anchor transamidase complex (IEA)
Domains: GPI-anchor transamidase; Peptidase C13, legumain

The entry described above is pigk, phosphatidylinositol glycan anchor biosynthesis, class K (Danio rerio).